Organism: Homo sapiens
Source: UniProt family, family

Members (6):
- SLC35F1, SLC35F2, SLC35F3, SLC35F4, SLC35F5, SLC35F6

Category: SLC35F solute transporter